cholate (Homo sapiens): relations recorded in Recon X
The pairs below are inferred automatically from reactions and complexes. Any citations are for those, not for the pair itself.

cholate is produced from adenosine 5'-monophosphate [PMID 438652, 10749848, 10884298]; choloyl-CoA(4-) [PMID 438652, 10092594, 10749848, 10817395, 10884298, 10944470 and 3 more].
cholate is used to produce adenosine 5'-monophosphate [PMID 438652, 10749848, 10884298]; choloyl-CoA(4-) [PMID 438652, 10749848, 10817395, 10884298, 10944470, 11454857 and 2 more]; deoxycholate [PMID 11344576, 12393855].
cholate reacts with coenzyme A(4-) [PMID 438652, 10749848, 10817395, 10884298, 10944470, 11454857 and 2 more].